A compound

## Properties
  Formula: C24H27NO4
  Exact mass: 393.1940
  Mol weight: 393.47

The compound described above: Tylophorine
KEGG compound C10623

## Cross-references
  CAS: 482-20-2
  PubChem: 12806
  KNApSAcK: C00002367
  NIKKAJI: J5.786J
